CTP biosynthesis via de novo pathway in Streptococcus thermophilus (strain CNRZ 1066)

Class: Pyrimidine metabolism

Sub-pathway: UDP from UMP (UMPK route)
Step 1 of 1: Uridylate kinase, gene pyrH (str0438), UniProt Q5M141, EC 2.7.4.22
  UMP + ATP = UDP + ADP [RHEA:24400]
  Regulation: Allosterically activated by GTP. Inhibited by UTP.
  Location: Cytoplasm
  Evidence for the pathway: by sequence model

Sub-pathway: CTP from UDP
Step 2 of 2: CTP synthase, gene pyrG (str0134), UniProt Q5M1S7, EC 6.3.4.2
  UTP + L-glutamine + ATP + H2O = CTP + L-glutamate + ADP + phosphate + 2 H(+) [RHEA:26426]
  L-glutamine + H2O = L-glutamate + NH4(+) [RHEA:15889]
  UTP + NH4(+) + ATP = CTP + ADP + phosphate + 2 H(+) [RHEA:16597]
  Regulation: Allosterically activated by GTP, when glutamine is the substrate; GTP has no effect on the reaction when ammonia is the substrate. The allosteric effector GTP functions by stabilizing the protein conformation that binds the tetrahedral intermediate(s) formed during glutamine hydrolysis. Inhibited by the product CTP, via allosteric rather than competitive inhibition.
  Function: Catalyzes the ATP-dependent amination of UTP to CTP with either L-glutamine or ammonia as the source of nitrogen. Regulates intracellular CTP levels through interactions with the four ribonucleotide triphosphates.
  Evidence for the pathway: by sequence model
